Pathway: tricarboxylic acid cycle
Organism: Salmonella agona (strain SL483)

Class: Carbohydrate metabolism

Sub-pathway: succinate from succinyl-CoA (ligase route)
Step 1 of 1: Succinate--CoA ligase [ADP-forming] subunit beta, gene sucC (SeAg_B0771), UniProt B5EZG1, EC 6.2.1.5
  succinyl-CoA + ADP + phosphate => succinate + ATP + CoA [RHEA:17661]
  succinyl-CoA + GDP + phosphate => GTP + succinate + CoA [RHEA:22120]
  Cofactors: Mg(2+)
  Function: Succinyl-CoA synthetase functions in the citric acid cycle (TCA), coupling the hydrolysis of succinyl-CoA to the synthesis of either ATP or GTP and thus represents the only step of substrate-level phosphorylation in the TCA. The beta subunit provides nucleotide specificity of the enzyme and binds the substrate succinate, while the binding sites for coenzyme A and phosphate are found in the alpha subunit.
  Evidence for the pathway: by sequence model
